(-)-Sympatol (cpd01286) in ModelSEED biochemistry

formula C9H14NO2, charge 1, mass 168.0; SMILES C[NH2+]C[C@H](O)c1ccc(O)cc1; InChIKey YRCWQPVGYLYSOX-VIFPVBQESA-O

Synonyms: (-)-Synephrine; (2R)-2-hydroxy-2-(4-hydroxyphenyl)-N-methylethanaminium; (R)-synephrine; (R)-Synephrine; (R)-synephrine(1+); 1-(4-hydroxyphenyl)-2-(methylamino)ethanol; 1-(4-hydroxyphenyl)-2-methylaminoethanol; 4-hydroxy-alpha-[(methylamino)methyl]benzenemethanol

KEGG C01869; MetaCyc 1-4-HYDROXYPHENYL-2-METHYLAMINOETHAN; ChEBI 63694

Formed in:
- S-Adenosyl-L-methionine + Octopamine <=> S-Adenosyl-homocysteine + H+ + (-)-Sympatol (rxn56939)
Consumed in:
- (-)-Sympatol => Methanamine + 4-Hydroxyphenylacetaldehyde (rxn15403, EC 4.2.1.88)
- (-)-Sympatol <=> H2O + 4-[(E)-2-(methylamino)ethenyl]phenol (rxn48403)